A compound

[Properties]
Formula: C27H30O15
Exact mass: 594.1585
Mol weight: 594.52

[Reactions]
Kaempferol 3-O-glucoside + UDP-L-rhamnose <=> this compound + UDP (R12046, EC 2.4.1.159)

[Pathways]
Flavone and flavonol biosynthesis (map00944)
Biosynthesis of secondary metabolites (map01110)

[Classification]
Lipids > PK  Polyketides > PK12 Flavonoids > PK1211 Flavones and Flavonols
Dietary phytochemicals [br08012.html] > Flavonoids

The compound described above: Kaempferol-3-O-rutinoside
KEGG compound C21833
Also called: Nictoflorin

[Cross-references]
CAS: 17650-84-9
